EC 3.4.11.10: bacterial leucyl aminopeptidase (BRENDA) (part 5 of 5)
Reaction: Release of an N-terminal amino acid, preferentially leucine, but not glutamic or aspartic acids.

Protein in Pseudomonas aeruginosa: studied in [Jankiewicz 2003, Sarnovsky 2009]; gene phpA [Colloms 2004]
Natural substrates and products in Pseudomonas aeruginosa: aminopeptidases are involved in peptides processing and degradation, and are important in uptake of nutrients, regulation, overview [Jankiewicz 2003]; biological functions overview, the enzyme is involved in control of signal transduction leading to alginate expression [Colloms 2004]
Substrates and products in Pseudomonas aeruginosa: the enzyme shows broad substrate specificity preferring N-terminal Leu or Met and Phe, but is not able to hydrolyse peptide substrates bonds with formed by acidic amino acids in the P1 position or proline in the P1 or P1' position [Jankiewicz 2003]; L-Leu-4-nitroanilide + H2O -> L-Leu + 4-nitroaniline [Colloms 2004]; Leu-4-nitroanilide + H2O -> Leu + 4-nitroaniline [Sarnovsky 2009]; LAP shows preference for leucine and methionine over other substrates [Sarnovsky 2009]
Metals and ions in Pseudomonas aeruginosa: Zn2+ (0.05 mM, required for activity) [Sarnovsky 2009]
Activators (+) in Pseudomonas aeruginosa: full-length LAP is activated in a two-step process: proteolytic cleavage at the C terminus is followed by an intramolecular autocatalytic removal of a 12-amino acid propeptide at the N terminus [Sarnovsky 2009]
Inhibitors (-) in Pseudomonas aeruginosa: bestatin [Colloms 2004]
Localisation in Pseudomonas aeruginosa: extracellular [Jankiewicz 2003]; intracellular [Jankiewicz 2003]
Variants in Pseudomonas aeruginosa: D308A (inactive) [Sarnovsky 2009]; D369A (inactive) [Sarnovsky 2009]
Molecular weight in Pseudomonas aeruginosa: extracellular enzymes show a low MW of 20-30 kDa [Jankiewicz 2003]; 50000 Da (active truncated recombinant enzyme, gel filtration) [Sarnovsky 2009]; 54930 Da (recombinant enzyme, MALDI-TOF mass spectrometry) [Sarnovsky 2009]; 66000 Da (inactive full-length recombinant enzyme, gel filtration) [Sarnovsky 2009]
Cloning in Pseudomonas aeruginosa: overexpression in Escherichia coli [Colloms 2004]; expressed in Escherichia coli BL21-Star(DE3) cells [Sarnovsky 2009]
Purification in Pseudomonas aeruginosa: recombinant enzyme partially from Escherichia coli [Colloms 2004]; Q-Sepharose column chromatography and Superdex 200 gel filtration [Sarnovsky 2009]
Renaturation in Pseudomonas aeruginosa: recombinant LAP is refolded by adding guanidine-solubilized protein to the following solution: 0.5 M L-Arg, 50 mM Tris, pH 8.0, 1 mM CaCl2, and 0.05 mM ZnCl2 [Sarnovsky 2009]
Names used in Pseudomonas aeruginosa: bacterial leucine aminopeptidase [Jankiewicz 2003]; aminopeptidase A (bacteria) [Colloms 2004]; PhpA [Colloms 2004]; LAP [Sarnovsky 2009]; leucine aminopeptidase [Sarnovsky 2009]; rLAP55 (recombinant enzyme, full-length rLAP55 is enzymatically inactive) [Sarnovsky 2009]

Protein in Mycobacterium tuberculosis: pepA (P9WHT3) [Correa 2017]
Substrates and products in Mycobacterium tuberculosis: L-Arg-7-amido-4-methylcoumarin + H2O -> L-Arg + 7-amino-4-methylcoumarin [Correa 2017]; L-Asp-7-amido-4-methylcoumarin + H2O -> L-Asp + 7-amino-4-methylcoumarin [Correa 2017]; L-Leu-7-amido-4-methylcoumarin + H2O -> L-Leu + 7-amino-4-methylcoumarin [Correa 2017]; L-Met-7-amido-4-methylcoumarin + H2O -> L-Met + 7-amino-4-methylcoumarin [Correa 2017]; L-Pro-7-amido-4-methylcoumarin + H2O -> L-Pro + 7-amino-4-methylcoumarin [Correa 2017]
Metals and ions in Mycobacterium tuberculosis: Ni2+ (Mycobacterium tuberculosis LAP exhibits maximum activity in the presence of Ni2+, but it is active in the presence of a broad range of other metals) [Correa 2017]
Inhibitors (-) in Mycobacterium tuberculosis: 1,10-phenanthroline (86.5% inhibition) [Correa 2017]; bestatin (complete enzyme inhibition at 0.03 mM with substrate L-Leu-7-amido-4-methylcoumarin, in a murine model of tuberculosis, bestatin treatment reduces bacterial burden and lesion in the lungs of infected mice. Bestatin inhibits Mycobacterium tuberculosis growth in in vitro and ex vivo) [Correa 2017]; EDTA (68% inhibition) [Correa 2017]; L-trans-epoxysuccinylleucylamido-4-guanidino butane (E-64) [Correa 2017]; no inhibition by leupeptin and pepstatin A [Correa 2017]; phenylmethylsulfonyl fluoride (PMSF) [Correa 2017]; tosyl phenylalanyl chloromethyl ketone (TPCK) [Correa 2017]; tosyl-lysylchloromethane (TLCK) [Correa 2017]
Function in Mycobacterium tuberculosis: evolution (sequence analysis and phylogenetic relationship of M17 LAPs) [Correa 2017]
Localisation in Mycobacterium tuberculosis: cytosol [Correa 2017]
Subunits in Mycobacterium tuberculosis: hexamer (6 * 55000, recombinant enzyme, SDS-PAGE) [Correa 2017]
Molecular weight in Mycobacterium tuberculosis: 323000 Da (recombinant enzyme, gel filtration) [Correa 2017]
pH optimum in Mycobacterium tuberculosis: 7.5 (assay at) [Correa 2017]
Temperature optimum in Mycobacterium tuberculosis: 25 °C (assay at) [Correa 2017]
Cloning in Mycobacterium tuberculosis: gene pepA, sequence comparisons and phylogenetic analysis, recombinant expression of His-tagged enzyme in Escherichia coli strain BL21(DE3), subcloning in Escherichia coli strain XL10-gold [Correa 2017]
Purification in Mycobacterium tuberculosis: recombinant His-tagged enzyme from Escherichia coli strain BL21(DE3) by nickel affinity chromatography and gel filtration [Correa 2017]
Names used in Mycobacterium tuberculosis: leucine aminopeptidase [Correa 2017]; M17 metallo-aminopeptidase [Correa 2017]; MtLAP [Correa 2017]; PepA [Correa 2017]; Rv2213 [Correa 2017]

Protein in Borreliella burgdorferi: BB_0069 (O51096) (gene BB0069) [Bertin 2005]
Natural substrates and products in Borreliella burgdorferi: the enzyme is probably involved in amino acid supply in the organism deficient in amino acid synthesis pathways, and/or in peptide and/or protein processing [Bertin 2005]
Substrates and products in Borreliella burgdorferi: L-Leu-7-amido-4-methylcoumarin + H2O -> L-Leu + 7-amino-4-methylcoumarin [Bertin 2005]
Metals and ions in Borreliella burgdorferi: Zn2+ (dependent on) [Bertin 2005]
Inhibitors (-) in Borreliella burgdorferi: 1,10-phenanthroline (complete inhibition at 0.25 mM, reversible by Zn2+, not by other divalent cations, overview) [Bertin 2005]; bestatin (complete inhibition at 0.1 mM, not reversible by divalent cations) [Bertin 2005]; EDTA (50% inhibition at 10 mM, reversible by divalent cations, best by Zn2+) [Bertin 2005]; no or poor inhibition by PMSF, E64, TLCK, pepstatin A, and leupeptin [Bertin 2005]
Specific activity in Borreliella burgdorferi: 0.001 µmol/min/mg (purified enzyme) [Bertin 2005]
Subunits in Borreliella burgdorferi: hexamer (6 * 50000, SDS-PAGE) [Bertin 2005]; oligomerization is required for activity, the monomer is inactive, the enzyme contains no disulfide bonds, peptide mass fingerprinting, overview [Bertin 2005]
Molecular weight in Borreliella burgdorferi: 50000 Da (6 * 50000, SDS-PAGE) [Bertin 2005]; 300000 Da (gel filtration) [Bertin 2005]
pH optimum in Borreliella burgdorferi: 7.5 [Bertin 2005]
pH range in Borreliella burgdorferi: 6-9 (20% of maximal activity at pH 6.0, 50% at pH 9.0) [Bertin 2005]
Temperature optimum in Borreliella burgdorferi: 60 °C [Bertin 2005]
Thermal stability in Borreliella burgdorferi: thermal inactivation through transition of the hexameric to the monomeric form [Bertin 2005]; 25-50 °C (purified enzyme, completely stable for 240 min) [Bertin 2005]; 60 °C (purified enzyme, no loss activity within 10 min, 240 min: loss of 12.5% activity) [Bertin 2005]; 70 °C (purified enzyme, loss of 75% activity within 10 min, 240 min: loss of 91% activity) [Bertin 2005]; 100 °C (purified enzyme, 10 min, complete inactivation) [Bertin 2005]
Purification in Borreliella burgdorferi: native enzyme 32fold to homogeneity by anion exchange chromatography and gel filtration [Bertin 2005]
Application in Borreliella burgdorferi: pharmacology (the enzyme ia a target for development of drugs in therapy of Lyme disease caused by Borrelia burgdorferi) [Bertin 2005]
Names used in Borreliella burgdorferi: aminopeptidase II [Bertin 2005]; the enzyme is a member of the M29 family of metallopeptidases [Bertin 2005]; TAP [Bertin 2005]; thermophilic aminopeptidase [Bertin 2005]

Protein in Geobacillus thermoleovorans: studied in [Deejing 2005]
Substrates and products in Geobacillus thermoleovorans: L-Arg-4-nitroanilide + H2O -> L-Arg + 4-nitroaniline [Deejing 2005]; L-Leu-4-nitroanilide + H2O -> L-Leu + 4-nitroaniline [Deejing 2005]; L-Leu-Gly-Gly + H2O -> L-Leu + Gly-Gly [Deejing 2005]
Metals and ions in Geobacillus thermoleovorans: Co2+ (reactivates the apoenzyme) [Deejing 2005]
Inhibitors (-) in Geobacillus thermoleovorans: 1,10-phenanthroline [Deejing 2005]; 2-mercaptoethanol [Deejing 2005]; bestatin [Deejing 2005]; DTT [Deejing 2005]; EDTA [Deejing 2005]; iodoacetate [Deejing 2005]
KM in Geobacillus thermoleovorans: 0.658 mM for L-Leu-4-nitroanilide (pH 7.6-7.8, 60°C) [Deejing 2005]; 25 mM for L-Leu-Gly-Gly (pH 7.6-7.8, 60°C) [Deejing 2005]
kcat in Geobacillus thermoleovorans: 10180 s-1 for L-Leu-4-nitroanilide (pH 7.6-7.8, 60°C) [Deejing 2005]; 49540 s-1 for L-Leu-Gly-Gly (pH 7.6-7.8, 60°C) [Deejing 2005]
Subunits in Geobacillus thermoleovorans: monomer (1 * 42977, mass spectrometry) [Deejing 2005]
Molecular weight in Geobacillus thermoleovorans: 42977 Da (1 * 42977, mass spectrometry) [Deejing 2005]
pH optimum in Geobacillus thermoleovorans: 7.6-7.8 [Deejing 2005]
Temperature optimum in Geobacillus thermoleovorans: 60 °C [Deejing 2005]
Thermal stability in Geobacillus thermoleovorans: 90 °C (1 h, stable up to) [Deejing 2005]
Purification in Geobacillus thermoleovorans: native enzyme 164fold to homogeneity by ammonium sulfate fractionation, ion exchange and hydroxyapatite chromatography, again ion exchange chromatography, and gel filtration, followed by again ion exchange and hydroxyapatite chromatography [Deejing 2005]
Names used in Geobacillus thermoleovorans: LAP [Deejing 2005]; leucine aminopeptidase [Deejing 2005]

Protein in Salmonella enterica subsp. enterica serovar Typhimurium: studied in [Jankiewicz 2003]; gene pepA [Colloms 2004]
Natural substrates and products in Salmonella enterica subsp. enterica serovar Typhimurium: aminopeptidases are involved in peptides processing and degradation, and are important in uptake of nutrients, regulation, overview [Jankiewicz 2003]; albomycin + H2O -> ? (PepA activates albomycin) [Colloms 2004]; biological functions overview, the enzyme is involved in regulation of Xer sites-specific recombination [Colloms 2004]
Substrates and products in Salmonella enterica subsp. enterica serovar Typhimurium: the enzyme shows broad substrate specificity preferring N-terminal Leu or Met and Phe, but is not able to hydrolyse peptide substrates bonds with formed by acidic amino acids in the P1 position or proline in the P1 or P1' position [Jankiewicz 2003]; albomycin + H2O -> ? [Colloms 2004]; L-Leu-4-nitroanilide + H2O -> L-Leu + 4-nitroaniline [Colloms 2004]; broad-range specificity, the enzyme prefers tripeptide substrates with N-terminal leucyl- or methionyl-residues, dipeptides or C3-C6 peptides are also cleaved but more slowly, no activity with peptides with proline at the second position [Colloms 2004]
Metals and ions in Salmonella enterica subsp. enterica serovar Typhimurium: metallopeptidase, the kind of bound metal ion determines the substrate specificity [Jankiewicz 2003]; Cd2+ (metallopeptidase, prefers Mn2+ or Mg2+, lower activity with Ni2+, Co2+, or Cd2+) [Colloms 2004]; Co2+ (metallopeptidase, prefers Mn2+ or Mg2+, lower activity with Ni2+, Co2+, or Cd2+) [Colloms 2004]; Mg2+ (metallopeptidase, prefers Mn2+ or Mg2+, lower activity with Ni2+, Co2+, or Cd2+) [Colloms 2004]; Mn2+ (metallopeptidase, prefers Mn2+ or Mg2+, lower activity with Ni2+, Co2+, or Cd2+) [Colloms 2004]; Ni2+ (metallopeptidase, prefers Mn2+ or Mg2+, lower activity with Ni2+, Co2+, or Cd2+) [Colloms 2004]
Inhibitors (-) in Salmonella enterica subsp. enterica serovar Typhimurium: EDTA [Colloms 2004]
Localisation in Salmonella enterica subsp. enterica serovar Typhimurium: intracellular [Jankiewicz 2003]
Thermal stability in Salmonella enterica subsp. enterica serovar Typhimurium: the enzyme is heat-stable [Colloms 2004]
Names used in Salmonella enterica subsp. enterica serovar Typhimurium: bacterial leucine aminopeptidase [Jankiewicz 2003]; aminopeptidase A (bacteria) [Colloms 2004]; PepA [Colloms 2004]; Peptidase A [Colloms 2004]

Protein in Pseudomonas putida: studied in [Jankiewicz 2003]; pepA (O86436) [Kale 2010]
Natural substrates and products in Pseudomonas putida: aminopeptidases are involved in peptides processing and degradation, and are important in uptake of nutrients, regulation, overview [Jankiewicz 2003]
Substrates and products in Pseudomonas putida: LAP shows broad substrate specificity and high enantioselectivity, structure-function relationship, active site metal composition and metal-dependent activity, overview [Kale 2010]
Metals and ions in Pseudomonas putida: Mn2+ (at pH 9.5, the active site contains two metal ions, one identified as Mn2+ or Zn2+ at site 1, and the other as Zn2+ at site 2. Mn2+ has a significant activation effect when bound to site 1 of ppLAP) [Kale 2010]; ppLAP requires the presence of divalent metal ions for its activity, in particular Zn2+ and/or Mn2+. At pH 5.2, the active site of ppLAP is highly disordered and metal ions are absent, most probably due to full protonation of one of the metal-interacting residues, Lys267 [Kale 2010]; Zn2+ (LAP is zinc-dependent. At pH 9.5, the active site contains two metal ions, one identified as Mn2+ or Zn2+ at site 1, and the other as Zn2+ at site 2) [Kale 2010]
Inhibitors (-) in Pseudomonas putida: bestatin (binding structure and comparison, overview) [Kale 2010]
Subunits in Pseudomonas putida: octamer (8 * 50000, about) [Jankiewicz 2003]
Molecular weight in Pseudomonas putida: 50000 Da (8 * 50000, about) [Jankiewicz 2003]; 400000 Da [Jankiewicz 2003]; 270000 Da (recombinant enzyme, gel filtration) [Kale 2010]
pH optimum in Pseudomonas putida: 8 (assay at) [Kale 2010]
pH range in Pseudomonas putida: the enzyme is inactive at low pH [Kale 2010]
Crystal structure in Pseudomonas putida: purified enzyme in complex with inhibitor bestatin at pH 5.2 and pH 9.5, hanging drop vapour diffusion, 8 mg/ml protein in 20 mM HEPESKOH, pH 8.0, 1 mM DTT, is mixed with 11% w/v PEG 8000, 0.2 M sodium formate, 0.1 M MesNaOH, pH 5.2, 1 mM NaN3 at 5°C, or 4 mg/ml protein solution is mixed with 15% w/v PEG 1500, 0.1 M propionic acid, cacodylate, bis-Tris propane cocktail buffer, pH 9.5 at 23°C, three days, X-ray diffraction structure determination and analysis at 1.5-2.75 A resolution, modelling [Kale 2010]
Cloning in Pseudomonas putida: expression in Escherichia coli [Kale 2010]
Purification in Pseudomonas putida: recombinant enzyme from Escherichia coli by cation exchange chromatography and gel filtration [Kale 2010]
Application in Pseudomonas putida: synthesis (LAP is an important enzyme for the industrial production of enantiomerically pure amino acids) [Kale 2010]
Names used in Pseudomonas putida: bacterial leucine aminopeptidase [Jankiewicz 2003]; LAP [Kale 2010]; leucine aminopeptidase [Kale 2010]

Protein in Fasciola gigantica: studied in [Changklungmoa 2012, Changklungmoa 2013]
Substrates and products in Fasciola gigantica: L-Leu-7-amido-4-methylcoumarin + H2O -> 7-amino-4-methylcoumarin + L-Leu [Changklungmoa 2012]
Metals and ions in Fasciola gigantica: Mn2+ (enhance activity) [Changklungmoa 2012]
Inhibitors (-) in Fasciola gigantica: bestatin [Changklungmoa 2012]
Function in Fasciola gigantica: physiological function immunization with recombinant Fasciola gigantica LAP (FgLAP) elicits high levels of immune responses and protection against Fasciola gigantica in mice Fasciola gigantica [Changklungmoa 2013]
Localisation in Fasciola gigantica: cytoplasm [Changklungmoa 2012]
Source tissue in Fasciola gigantica: epithelial cell (expressed in the cecal epithelial cells of adult parasites as shown by in situ hybridisation) [Changklungmoa 2012]
Molecular weight in Fasciola gigantica: 56400 Da (calculated from cDNA) [Changklungmoa 2012]; 56500 SDS-PAGE [Changklungmoa 2013]
pH optimum in Fasciola gigantica: 8 [Changklungmoa 2012]
Cloning in Fasciola gigantica: expressed in Escherichia coli as a His-tagged fusion protein [Changklungmoa 2012, Changklungmoa 2013]
Purification in Fasciola gigantica: using Ni-NTA chromatography [Changklungmoa 2012, Changklungmoa 2013]
Application in Fasciola gigantica: medicine recombinant FgLAP has a potential as a vaccine candidate against Fasciola gigantica Fasciola gigantica [Changklungmoa 2013]
Names used in Fasciola gigantica: FgLAP [Changklungmoa 2012, Changklungmoa 2013]; leucine aminopeptidase [Changklungmoa 2012]

Protein in Mycoplasmopsis gallinarum: Q8RLK7 (single copy gene) [Wan 2004]
Metals and ions in Mycoplasmopsis gallinarum: K+ (slightly activates) [Wan 2004]; Mg2+ (activates) [Wan 2004]; Mn2+ (highly activating) [Wan 2004]; the enzyme is a metallopeptidase, most active with Mn2+, no activation by Zn2+ [Wan 2004]
Inhibitors (-) in Mycoplasmopsis gallinarum: EDTA (strong inhibition, inhibition is reversible by Mn2+) [Wan 2004]
Localisation in Mycoplasmopsis gallinarum: cytosol (associated to the inner leaflet of the membrane) [Wan 2004]
Subunits in Mycoplasmopsis gallinarum: x * 51000, SDS-PAGE [Wan 2004]
Molecular weight in Mycoplasmopsis gallinarum: 51000 Da (x * 51000, SDS-PAGE) [Wan 2004]
Temperature optimum in Mycoplasmopsis gallinarum: 37 °C (assay at) [Wan 2004]
Cloning in Mycoplasmopsis gallinarum: DNA and amino acid sequence determination and analysis, expression in Escherichia coli strain AD494(DE3) [Wan 2004]
Names used in Mycoplasmopsis gallinarum: LAP [Wan 2004]; leucine aminopeptidase [Wan 2004]; leucine APN [Wan 2004]

Protein in Xanthomonas oryzae pv. oryzae KACC 10331: gene pepA or Xoo0834 [Huynh 2009]
Natural substrates and products in Xanthomonas oryzae pv. oryzae KACC 10331: LAP is an exopeptidase that catalyzes the hydrolysis of leucine residues from the N-terminus of a protein or peptide [Huynh 2009]
Subunits in Xanthomonas oryzae pv. oryzae KACC 10331: x * 51000, recombinant His-tagged enzyme, SDS-PAGE [Huynh 2009]
Molecular weight in Xanthomonas oryzae pv. oryzae KACC 10331: 51000 Da (x * 51000, recombinant His-tagged enzyme, SDS-PAGE) [Huynh 2009]
Crystal structure in Xanthomonas oryzae pv. oryzae KACC 10331: purified recombinant His-tagged enzyme, sitting drop vapour diffusion method, 10 mg/ml protein in 25 mM Tris-HCl, pH 7.5, 1 M NaCl, 3 mM 2-mercaptoethanol, 40 mM imidazole and 20% v/v glycerol, is mixed with precipitant solution containing 0.02 M CaCl2, 0.1 M sodium acetate, pH 4.6-5.0, and 15%, 20% or 40% v/v MPD, different conditions resulting in different crystal forms, X-ray diffraction structure determination and analysis at 2.6 A resolution [Huynh 2009]
Cloning in Xanthomonas oryzae pv. oryzae KACC 10331: gene pepA, expression of His-tagged enzyme in Escherichia coli strain BL21(DE3) [Huynh 2009]
Purification in Xanthomonas oryzae pv. oryzae KACC 10331: recombinant His-tagged enzyme from Escherichia coli strain BL21(DE3) by nickel affinity chromatography [Huynh 2009]
Names used in Xanthomonas oryzae pv. oryzae KACC 10331: LAP [Huynh 2009]; leucine aminopeptidase [Huynh 2009]

Protein in Helicobacter pylori 26695 / Helicobacter pylori ATCC 700392: pepA (O25294) (i.e. Campylobacter pylori) [Modak 2016]
Substrates and products in Helicobacter pylori 26695 / Helicobacter pylori ATCC 700392: L-arginyl 7-amido-4-carbamoylmethylcoumarin + H2O -> L-arginine + 7-amino-4-carbamoylmethylcoumarin [Modak 2016]; L-cysteinyl 7-amido-4-carbamoylmethylcoumarin + H2O -> L-cysteine + 7-amino-4-carbamoylmethylcoumarin [Modak 2016]; L-leucyl 7-amido-4-carbamoylmethylcoumarin + H2O -> L-leucine + 7-amino-4-carbamoylmethylcoumarin [Modak 2016]; L-methionyl 7-amido-4-carbamoylmethylcoumarin + H2O -> L-methionine + 7-amino-4-carbamoylmethylcoumarin [Modak 2016]; substrate specificity of HpM17AP, overview [Modak 2016]

Protein in Mycobacterium tuberculosis H37Rv: pepA (P9WHT3) [Correa 2017]
Substrates and products in Mycobacterium tuberculosis H37Rv: L-Arg-7-amido-4-methylcoumarin + H2O -> L-Arg + 7-amino-4-methylcoumarin [Correa 2017]; L-Asp-7-amido-4-methylcoumarin + H2O -> L-Asp + 7-amino-4-methylcoumarin [Correa 2017]; L-Leu-7-amido-4-methylcoumarin + H2O -> L-Leu + 7-amino-4-methylcoumarin [Correa 2017]; L-Met-7-amido-4-methylcoumarin + H2O -> L-Met + 7-amino-4-methylcoumarin [Correa 2017]; L-Pro-7-amido-4-methylcoumarin + H2O -> L-Pro + 7-amino-4-methylcoumarin [Correa 2017]

Protein in Bacillus subtilis Zj016: pepA (O32106) [Xi 2015b]
Substrates and products in Bacillus subtilis Zj016: Arg-4-nitroanilide + H2O -> Arg + 4-nitroaniline (74.5% activity compared to Leu-4-nitroanilide) [Xi 2015b]; Leu-4-nitroanilide + H2O -> Leu + 4-nitroaniline [Xi 2015b]; Lys-4-nitroanilide + H2O -> Lys + 4-nitroaniline (20% activity compared to Leu-4-nitroanilide) [Xi 2015b]; Met-4-nitroanilide + H2O -> Met + 4-nitroaniline (8.2% activity compared to Leu-4-nitroanilide) [Xi 2015b]; no activity is determined by using His-4-nitroanilide, Ile-4-nitroanilide, Ala-4-nitroanilide, Phe-4-nitroanilide, and Val-4-nitroanilide as substrates [Xi 2015b]

Protein in Mycoplasma salivarium: studied in [Jankiewicz 2003]
Natural substrates and products in Mycoplasma salivarium: aminopeptidases are involved in peptides processing and degradation, and are important in uptake of nutrients, regulation, overview [Jankiewicz 2003]
Subunits in Mycoplasma salivarium: x * 47000 + x * 50000 [Jankiewicz 2003]
Molecular weight in Mycoplasma salivarium: 47000 Da (x * 47000 + x * 50000) [Jankiewicz 2003]; 50000 Da (x * 47000 + x * 50000) [Jankiewicz 2003]

Protein in Staphylococcus aureus: studied in [Carroll 2012]
Localisation in Staphylococcus aureus: cytosol [Carroll 2012]
Names used in Staphylococcus aureus: LAP [Carroll 2012]; leucine aminopeptidase [Carroll 2012]; pepZ [Carroll 2012]

Protein in Lactococcus sp.: studied in [Jankiewicz 2003]
Natural substrates and products in Lactococcus sp.: the enzyme is involved in transport and degradation of extracellular peptides, and are important in uptake of nutrients, regulation, overview [Jankiewicz 2003]
Localisation in Lactococcus sp.: plasma membrane (the enzyme is asscoiated to the internal membrane surface) [Jankiewicz 2003]
Names used in Lactococcus sp.: aminopeptidase A [Jankiewicz 2003]

Protein in Geobacillus thermoleovorans 47b: studied in [Deejing 2005]
Substrates and products in Geobacillus thermoleovorans 47b: L-Arg-4-nitroanilide + H2O -> L-Arg + 4-nitroaniline [Deejing 2005]; L-Leu-4-nitroanilide + H2O -> L-Leu + 4-nitroaniline [Deejing 2005]; L-Leu-Gly-Gly + H2O -> L-Leu + Gly-Gly [Deejing 2005]

Protein in Aeromonas sp.: studied in [Nguyen 2008]
Substrates and products in Aeromonas sp.: Met-Leu-4-nitroanilide + H2O -> Met-Leu + 4-nitroaniline [Nguyen 2008]; Met-Leu-7-amido-4-methylcoumarin + H2O -> Met-Leu + 7-amino-4-methylcoumarin [Nguyen 2008]
Names used in Aeromonas sp.: Aminopeptidase [Nguyen 2008]

Protein in Brevibacterium linens SR3: studied in [Jankiewicz 2003, Fernandez 2000]
Natural substrates and products in Brevibacterium linens SR3: aminopeptidases are involved in peptides processing and degradation, and are important in uptake of nutrients, regulation, overview [Jankiewicz 2003]
Substrates and products in Brevibacterium linens SR3: L-Leu-4-nitroanilide + H2O -> L-Leu + 4-nitroaniline [Fernandez 2000]

Protein in Geobacillus kaustophilus CCRC 11223: studied in [Lin 2004]
Substrates and products in Geobacillus kaustophilus CCRC 11223: L-Cys-4-nitroanilide + H2O -> L-Cys + 4-nitroaniline [Lin 2004]; L-Leu-4-nitroanilide + H2O -> L-Leu + 4-nitroaniline (preferred substrate) [Lin 2004]

Protein in Bacillus subtilis 168: ywaD (P25152) [Kishor 2015]
Substrates and products in Bacillus subtilis 168: sequences and masses of peptides of different length, which are generated by the recombinant BsuAP aminopeptidase from the peptide substrate, GFP B, overview. The GFP B peptide is 14 residues long and the enzyme progressively truncates the peptide by one amino acid residue from its N-terminus. BsuAP has N-terminal de-blocking capability [Kishor 2015]

References:
[Jankiewicz 2003] Jankiewicz, U.; Bielawski, W. The properties and functions of bacterial aminopeptidases (2003), Acta Microbiol. Pol., 52, 217-231.
[Wan 2004] Wan, X.; Branton, S.L.; Hanson, L.A.; Pharr, G.T. Identification and initial characterization of a putative Mycoplasma gallinarum leucine aminopeptidase gene (2004), Curr. Microbiol., 48, 32-38.
[Lin 2004] Lin, L.L.; Hsu, W.H.; Wu, C.P.; Chi, M.C.; Chou, W.M.; Hu, H.Y. A thermostable leucine aminopeptidase from Bacillus kaustophilus CCRC 11223 (2004), Extremophiles, 8, 79-87.
[Colloms 2004] Colloms, S.D. Leucyl aminopeptidase PepA (2004), Handbook of Proteolytic Enzymes (Barrett, J. ; Rawlings, N. D. ; Woessner, J. F. , eds), 1, 905-910.
[Bertin 2005] Bertin, P.B.; Lozzi, S.P.; Howell, J.K.; Restrepo-Cadavid, G.; Neves, D.; Teixeira, A.R.L.; De Sousa, M.V.; Norris, S.J.; Santana, J.M. The thermophilic, homohexameric aminopeptidase of Borrelia burgdorferi is a member of the M29 family of metallopeptidases (2005), Infect. Immun., 73, 2253-2261.
[Fernandez 2000] Fernandez, J.; Mohedano, A.F.; Gaya, P.; Medina, M.; Nunez, M. Purification and properties of two intracellular aminopeptidases produced by Brevibacterium linens SR3 (2000), Int. Dairy J., 10, 241-248.
[Deejing 2005] Deejing, S.; Yoshimune, K.; Lumyong, S.; Moriguchi, M. Purification and characterization of hyperthermotolerant leucine aminopeptidase from Geobacillus thermoleovorans 47b (2005), J. Ind. Microbiol. Biotechnol., 32, 269-276.
[Sarnovsky 2009] Sarnovsky, R.; Rea, J.; Makowski, M.; Hertle, R.; Kelly, C.; Antignani, A.; Pastrana, D.V.; Fitzgerald, D.J. Proteolytic cleavage of a C-terminal prosequence, leading to autoprocessing at the N terminus, activates leucine aminopeptidase from Pseudomonas aeruginosa (2009), J. Biol. Chem., 284, 10243-10253.
[Nguyen 2008] Nguyen, K.T.; Pei, D. High-throughput screening of peptide deformylase inhibitors (2008), Methods Mol. Med., 142, 117-130.
[Huynh 2009] Huynh, K.H.; Natarajan, S.; Choi, J.; Song, N.H.; Kim, J.G.; Lee, B.M.; Ahn, Y.J.; Kang, L.W. Cloning, expression, crystallization and preliminary X-ray crystallographic analysis of leucine aminopeptidase (LAP) from the pepA gene of Xanthomonas oryzae pv. oryzae (2009), Acta Crystallogr. Sect. F, 65, 952-955.
[Kale 2010] Kale, A.; Pijning, T.; Sonke, T.; Dijkstra, B.W.; Thunnissen, A.M. Crystal structure of the leucine aminopeptidase from Pseudomonas putida reveals the molecular basis for its enantioselectivity and broad substrate specificity (2010), J. Mol. Biol., 398, 703-714.
[Changklungmoa 2012] Changklungmoa, N.; Chaithirayanon, K.; Kueakhai, P.; Meemon, K.; Riengrojpitak, S.; Sobhon, P. Molecular cloning and characterization of leucine aminopeptidase from Fasciola gigantica (2012), Exp. Parasitol., 131, 283-291.
[Carroll 2012] Carroll, R.K.; Robison, T.M.; Rivera, F.E.; Davenport, J.E.; Jonsson, I.M.; Florczyk, D.; Tarkowski, A.; Potempa, J.; Koziel, J.; Shaw, L.N. Identification of an intracellular M17 family leucine aminopeptidase that is required for virulence in Staphylococcus aureus (2012), Microbes Infect., 14, 989-999.
[Changklungmoa 2013] Changklungmoa, N.; Kueakhai, P.; Riengrojpitak, S.; Chaithirayanon, K.; Chaichanasak, P.; Preyavichyapugdee, N.; Chantree, P.; Sansri, V.; Itagaki, T.; Sobhon, P. Immunization with recombinant leucine aminopeptidase showed protection against Fasciola gigantica in mice (2013), Parasitol. Res., 112, 3653-3659.
[Kishor 2015] Kishor, N.; Guptasarma, P. Direct N-terminal sequencing of polypeptides using a thermostable bacterial aminopeptidase and MALDI-TOF mass spectrometry (2015), Anal. Biochem., 488, 6-8 .
[Modak 2016] Modak, J.K.; Rut, W.; Wijeyewickrema, L.C.; Pike, R.N.; Drag, M.; Roujeinikova, A. Structural basis for substrate specificity of Helicobacter pylori M17 aminopeptidase (2016), Biochimie, 121, 60-71 .
[Correa 2017] Correa, A.F ; Bastos, I.M.D.; Neves, D.; Kipnis, A.; Junqueira-Kipnis, A.P.; de Santana, J.M. The activity of a hexameric M17 metallo-aminopeptidase is associated with survival of Mycobacterium tuberculosis (2017), Front. Microbiol., 8, 504-516 .
[Xi 2015b] Xi, H.; Tian, Y.; Zhou, N.; Zhou, Z.; Shen, W. Characterization of an N-glycosylated Bacillus subtilis leucine aminopeptidase expressed in Pichia pastoris (2015), J. Basic Microbiol., 55, 236-246 .